Organism: Homo sapiens
Source: DIANA-TarBase

Experimentally supported targets (68):
IGF2, POLH, KIF1A, PSIP1, METTL25, YWHAE, PSME3, COL3A1, OXA1L, RAP1GAP2, FLNB, ITGA6, RAB14, ZBTB43, TPCN1, ZBTB47, ATP2B4, ZBTB37, RUSC2, POGZ, SLC7A2, CCDC127, RPS14, UBE2D3, VAMP8,
ZNF709, GNS, DACH1, TGFBR3, CNOT12, CMBL, HSPA1B, MACF1, PPL, FOSB, IL4R, KLC2, CD44, ABL2, WWC1, MARCHF6, MAN2A1, SPATS2L, SLC12A7, GBA2, WNT2B, RNF139, KLHL28, AFDN, F11R,
TMEM178B, HADHA, YWHAB, MAVS, HUWE1, POLR1E, DAGLA, FNDC3B, ZFAND5, SSH2, SCD, MFAP1, MSN, NUAK1, ZNF76, KIAA0930, GTF3C4, CHD7

microRNA: hsa-miR-4691-3p
